Candidate Mus musculus genes, from OCR of the figure and alias matching: Em, Dgcr8, Drosha

Caption: Possible mechanism by which SARS-CoV-2 can regulate its replication by overcoming the antiviral system. SARS-Cov-2 targets B-chain haemoglobin after infection and haemolysis of red blood cells (RBCs) and binds haem through Orf8 releasing iron. The haem-DGCR8-DROSHA complex initiates RNA processing, resulting in virus-encoded miRNA. Some of these are cleaved by RISC, while others, such as nucleocapsid N, are viral suppressors of RNA silencing (VSRs). VSRs antagonize the RNAi pathway and thus the antiviral response. The possible therapeutic strategies are shown in the yellow square.
Paper: Is haem the real target of COVID-19?. Valentina Rapozzi, et al. Photodiagnosis Photodyn Ther. 2021 Sep;35:102381-102381. PMC8192263, F1
Pathway figure: Is haem the real target of COVID-19?
